MNXR147493: phosphatidylglycerophosphate phosphohydrolase

Reaction: Phosphatidylglycerol (MNXM1107660) + phosphate (MNXM9) = H(+) (MNXM1) + a 1,2-diacyl-sn-glycero-3-phospho-(1'-sn-glycero-3'-phosphate) (MNXM740941) + H2O (WATER)
Mass and charge balanced.
EC numbers: 3.1.3.27 (phosphatidylglycerophosphatase)

The same reaction in each source database:
- KEGG R02029 (phosphatidylglycerophosphate phosphohydrolase): Phosphatidylglycerophosphate + H2O <=> Phosphatidylglycerol + Orthophosphate
